Histone modifications
Organism: Mus musculus. WikiPathways WP300.
Classified as: histone modification pathway

How the pathway is wired (the order is not curated; it follows the arrows of the diagram):
1. (HDAC1, HDAC2) -> Histone
2. Histone -> (EHMT1, EHMT2)
3. Histone -> HAT1
4. (EHMT1, EHMT2) -> Methylated histone
5. HAT1 -> Acetylated histone
6. Acetylated histone -> (HDAC1, HDAC2)

Members (5): Hat1, Hdac1, Hdac2, Ehmt1, Ehmt2